Compound: 17beta-(Hydroxymethyl)androst-4-en-3-one acetate
KEGG compound C15064

[Properties]
- Formula: C22H32O3
- Exact mass: 344.2351
- Mol weight: 344.4877

[Cross-references]
- PubChem: 17396061
- ChEBI: 79584
- NIKKAJI: J2.791.802F
